MFS transporter, MCT family, solute carrier family 16 (monocarboxylic acid transporters), member 4
KEGG ortholog K08181
Symbol: SLC16A4

## Functional classification
* KEGG Orthology (KO) > Brite Hierarchies > Protein families: signaling and cellular processes > Transporters
* Transporters > Solute carrier family (SLC) > SLC16: Monocarboxylate transporter
* Transporters > Major facilitator superfamily (MFS) > Organic acid transporters > Monocarboxylate transporter (MCT) family

## Genes in model organisms
* Homo sapiens (human): SLC16A4
* Mus musculus (house mouse): Slc16a4
* Rattus norvegicus (rat): Slc16a4
* Danio rerio (zebrafish): slc16a4

## Cross-references
* TC: 2.A.1.13

## References
* Halestrap AP. The SLC16 gene family - structure, role and regulation in health and disease. Mol Aspects Med 34:337-49 (2013) doi:10.1016/j.mam.2012.05.003
